ornithine lipid biosynthesis

Source: MetaCyc pathway diagram

Identifier: PWY-6818

Processes:
1. a (3R)-3-hydroxyacyl-[acyl-carrier protein] + L-ornithine => H+ + a lyso-ornithine lipid + acyl-carrier protein
   catalysed by: OlsB; OlsF
2. an acyl-[acyl-carrier protein] + a lyso-ornithine lipid => acyl-carrier protein + an ornithine lipid
   catalysed by: OlsF; OlsA
